Pyridoxine 5'-phosphate biosynthesis in Xanthomonas euvesicatoria pv. vesicatoria (strain 85-10) (Xanthomonas campestris pv. vesicatoria)

Class: Cofactor biosynthesis

Sub-pathway: pyridoxine 5'-phosphate from D-erythrose 4-phosphate
Step 3 of 5: Phosphoserine aminotransferase, gene serC (XCV1689), UniProt Q3BUZ3, EC 2.6.1.52
  O-phospho-L-serine + 2-oxoglutarate = 3-phosphooxypyruvate + L-glutamate [RHEA:14329]
  4-(phosphooxy)-L-threonine + 2-oxoglutarate = (R)-3-hydroxy-2-oxo-4-phosphooxybutanoate + L-glutamate [RHEA:16573]
  Cofactors: pyridoxal 5'-phosphate
  Location: Cytoplasm
  Function: Catalyzes the reversible conversion of 3-phosphohydroxypyruvate to phosphoserine and of 3-hydroxy-2-oxo-4-phosphonooxybutanoate to phosphohydroxythreonine.
  Evidence for the pathway: by sequence model
Step 5 of 5: Pyridoxine 5'-phosphate synthase, gene pdxJ (XCV0013), UniProt Q3BZR9, EC 2.6.99.2
  3-amino-2-oxopropyl phosphate + 1-deoxy-D-xylulose 5-phosphate = pyridoxine 5'-phosphate + phosphate + 2 H2O + H(+) [RHEA:15265]
  Location: Cytoplasm
  Function: Catalyzes the complicated ring closure reaction between the two acyclic compounds 1-deoxy-D-xylulose-5-phosphate (DXP) and 3-amino-2-oxopropyl phosphate (1-amino-acetone-3-phosphate or AAP) to form pyridoxine 5'-phosphate (PNP) and inorganic phosphate.
  Evidence for the pathway: by sequence model
